Organism: Escherichia coli K-12 MG1655
Source: EcoCyc 27.1

Reactions in order:
1. H+ + L-arginine => CO2 + agmatine (EC 4.1.1.19; location: periplasmic space (sensu Gram-negative Bacteria), cytosol)
   enzyme: arginine decarboxylase, degradative, encoded by adiA (b4117); cofactors: pyridoxal 5'-phosphate; inhibited by L-ornithine (competitive), spermidine (competitive), a ureido compound (competitive), L-lysine (competitive), a guanido compound (competitive); Km L-canavanine 1200 µM, L-arginine 650 µM; evidence: experimental, PMID 4870599. Note: In [PMID 4870599], the enzyme was purified from E. coli B.  2-norpyridoxal-P, omega-methylpyridoxal-P, and 6-methylpyridoxal-P can partially substitute for PLP [PMID 4870599].
   enzyme: arginine decarboxylase, encoded by speA (b2938); cofactors: pyridoxal 5'-phosphate, Mg2+; inhibited by 30S ribosomal subunit protein S20, 50S ribosomal subunit protein L34, α -allenylagmatine, α-monofluoromethylagmatine, α-monofluoromethylarginine, spermidine, α-difluoromethylarginine, putrescine (competitive), α -ethynylagmatine, (E)-α-monofluoromethyldehydroarginine; Km L-arginine 30 µM; evidence: experimental, PMID 4571773, 5330264, 8088419, 7539334, 19603287, 32155745. Note: The enzyme described in [PMID 4571773] was purified from an E. coli strain called UW 44. The enzyme described in [PMID 3297044] was purified from E. coli W.  Putrescine is a competitive inhibitor with respect to both Mg2+ and arginine [PMID 4571773].
2. H2O + agmatine => urea + putrescine (EC 3.5.3.11)
   enzyme: agmatinase, encoded by speB (b2937); cofactors: Mn2+; inhibited by Co2+, guanidinium (competitive), Ni2+, L-ornithine (noncompetitive), EGTA, putrescine (competitive), L-arginine (competitive), EDTA; Km agmatine 250 µM, agmatine 1500 µM, agmatine 1100 µM, agmatine 1200 µM; kcat agmatine 131 /s, agmatine 120 /s, agmatine 140 /s; evidence: experimental, PMID 3081491, 5330264, 10329468, 10527864, 15369817, 32057730, 33946272. Note: A new continuous ITC assay for agmatinase activity was developed and yields comparable kinetic values to the colorimetric assay (reported below) [PMID 32057730].
3. putrescine + L-glutamate + ATP => H+ + γ-glutamyl-L-putrescine + ADP + phosphate (EC 6.3.1.11)
   enzyme: glutamate-putrescine ligase, encoded by puuA (b1297); cofactors: Mg2+; Km ATP 2350 µM, L-glutamate 2070 µM, putrescine 44600 µM; evidence: experimental, PMID 15590624, 18495664
4. γ-glutamyl-L-putrescine + H2O + oxygen => 4-(γ-glutamylamino)butanal + hydrogen peroxide + ammonium (EC 1.4.3)
   enzyme: γ-glutamylputrescine oxidase, encoded by puuB (b1301); evidence: experimental, PMID 15590624, 22636776
5. 4-(γ-glutamylamino)butanal + NAD(P)+ + H2O => 4-(γ-L-glutamylamino)butanoate + NAD(P)H + 2 H+ (EC 1.2.1.99)
   enzyme: γ-glutamyl-γ-aminobutyraldehyde dehydrogenase, encoded by puuC (b1300); evidence: experimental, PMID 15590624
6. 4-(γ-L-glutamylamino)butanoate + H2O => 4-aminobutanoate + L-glutamate (EC 3.5.1.94)
   enzyme: γ-glutamyl-γ-aminobutyrate hydrolase, encoded by puuD (b1298); Km 4-(γ-L-glutamylamino)butanoate 2930 µM; evidence: experimental, PMID 15590624
7. putrescine + 2-oxoglutarate <=> 4-aminobutanal + L-glutamate (EC 2.6.1.82)
   enzyme: putrescine aminotransferase, encoded by patA (b3073); cofactors: pyridoxal 5'-phosphate; Km putrescine 1430 µM, 2-oxoglutarate 19000 µM, putrescine 9200 µM; evidence: experimental, PMID 12617754, 3510672, 22636776, 30498244. Note: The enzyme was first characterized in E. coli B [PMID 14032656, 14058959, 14154456].  The enzyme was assayed in a coupled reaction with PatD [PMID 30498244].
8. 4-aminobutanal + NAD+ + H2O => 4-aminobutanoate + NADH + 2 H+ (EC 1.2.1.19)
   enzyme: γ-aminobutyraldehyde dehydrogenase, encoded by patD (b1444); inhibited by NADH (competitive); Km 1-butanal 196 µM, NADP+ 484 µM, 1-butanal 500 µM, 1-pentanal 200 µM, benzaldehyde 100 µM, 1-pyrroline 18 µM, NAD+ 37 µM, 4-aminobutanal 41 µM, NAD+ 54 µM; kcat NADP+ 2.11667 /s, 1-butanal 0.3 /s, NAD+ 5.65 /s, 4-aminobutanal 7.7 /s; evidence: computational, experimental, PMID 12952533, 16023116, 3510672, 3897201, 3129020, 15381418. Note: Enzyme activity has been tested with a series of medium-chain aldehydes [PMID 15381418].
   enzyme: aminobutyraldehyde dehydrogenase, encoded by puuC (b1300); evidence: experimental, PMID 22636776
9. 2-oxoglutarate + 4-aminobutanoate <=> L-glutamate + succinate semialdehyde (EC 2.6.1.19)
   enzyme: 4-aminobutyrate transaminase, encoded by gabT (b2662); cofactors: pyridoxal 5'-phosphate; inhibited by N-ethylmaleimide, carboxymethoxylamine, hydroxylamine, Hg2+, 5,5'-dithio-bis-2-nitrobenzoate, gabaculine, phenylhydrazine; Km 4-aminobutanoate 197 µM, 4-aminobutanoate 5800 µM, 2-oxoglutarate 1070 µM; evidence: experimental, PMID 4552985, 374339, 2178550, 2178553, 2254272, 2188954, 15723541, 30498244. Note: The enzyme was assayed in a coupled reaction together with GabD [PMID 30498244].
   enzyme: 4-aminobutyrate aminotransferase, encoded by puuE (b1302); cofactors: pyridoxal 5'-phosphate; Km L-glutamate 18000 µM, 4-aminobutanoate 390 µM, N-acetyl-L-ornithine 11600 µM, succinate semialdehyde 57.7 µM, 4-aminobutanoate 1570 µM, 2-oxoglutarate 5100 µM; kcat succinate semialdehyde 8.56 /s, 4-aminobutanoate 39.5 /s; evidence: experimental, PMID 15590624, 20639325, 30498244. Note: The enzyme was assayed in a coupled reaction together with Sad [PMID 30498244].
10. succinate semialdehyde + NADP+ + H2O => succinate + NADPH + 2 H+ (EC 1.2.1.79)
   enzyme: succinate semialdehyde dehydrogenase (NADP+), encoded by gabD (b2661); inhibited by 3-methylbenzaldehyde (competitive); Km succinate semialdehyde 16.94 µM, succinate semialdehyde 7.8 µM, NADP+ 44.6 µM, NADP+ 550 µM, NADP+ 40.2 µM, succinate semialdehyde 10.1 µM; evidence: experimental, PMID 7004491, 374339, 7009588, 4552985, 18474219, 20174634, 20060383. Note: Specificity for NADP+ has been mentioned (data not shown) [PMID 2254272]. Later, it was shown that NAD+ can also act as a cosubstrate, albeit achieving 20-fold lower reaction rates than NADP+ [PMID 18474219]. The enzyme also oxidizes some long chain linear alkanals and aromatic aldehydes [PMID 18474219].
11. H2O + NAD+ + succinate semialdehyde => 2 H+ + NADH + succinate (EC 1.2.1.24)
   enzyme: succinate semialdehyde dehydrogenase (NAD+), encoded by sad (b1525); Km succinate semialdehyde 46.8 µM, NAD+ 37.5 µM; evidence: computational, experimental, PMID 16507154, 17873044, 7009588, 7004491, 20639325, 30498244. Note: The enzyme was first purified from E. coli B [PMID 7011797].  Enzymatic activity is slightly higher with NAD than NADP [PMID 17873044].  The enzyme was assayed in a coupled reaction together with PuuE [PMID 30498244].
   enzyme: succinate-semialdehyde dehydrogenase (NAD+), encoded by puuC (b1300); evidence: experimental, PMID 22636776
   follows step 9

Genes (13): adiA, speA, speB, puuA, puuB, puuC, puuD, patA, patD, gabT, puuE, gabD, sad

Pathway name: superpathway of L-arginine, putrescine, and 4-aminobutanoate degradation

Identifier: ARGDEG-PWY
Synonyms: L-arginine utilization; ADC pathway
Pathway class: Arginine Degradation
Part of: superpathway of L-arginine and L-ornithine degradation
Sub-pathways: putrescine degradation II; L-arginine degradation III (arginine decarboxylase/agmatinase pathway); superpathway of 4-aminobutanoate degradation; putrescine degradation I
Linked pathways: succinate -> TCA cycle I (prokaryotic)

Summary:
Although E. coli does not generally use L-arginine as a sole carbon source, it does have the capacity to degrade it to succinate.
